1-(3,4-dihydroxyphenyl)-3-(2,4,6-trihydroxyphenyl)propane-1,3-dione (cpd34027) in ModelSEED biochemistry

formula C15H12O7, charge 0, mass 303.248; SMILES O=C(CC(=O)c1c(O)cc(O)cc1O)c1ccc(O)c(O)c1; InChIKey UIRCARMQMYTLGE-UHFFFAOYSA-N

Synonyms: eriodictyol dibenzoylmethane tautomer

MetaCyc CPD-15077

Formed in:
- 2-hydroxyeriodictyol <=> 1-(3,4-dihydroxyphenyl)-3-(2,4,6-trihydroxyphenyl)propane-1,3-dione (rxn44798)
Consumed in:
- UDP-glucose + 1-(3,4-dihydroxyphenyl)-3-(2,4,6-trihydroxyphenyl)propane-1,3-dione => UDP + H+ + 1-(3,4-dihydroxyphenyl)-3-(3-C-glucosyl-2,4,6-trihydroxyphenyl)propane-1,3-dione (rxn47922)